MNXR197179: RXN-9565.c

Reaction: 2-butyl-4-hydroxy-5-methyl-3(2H)-furanone + NADP(+) = H(+) + NADPH + (2E)-2-butylidene-4-hydroxy-5-methyl-3(2H)-furanone
Mass and charge balanced.
EC numbers: 1.3.1.105 (2-methylene-furan-3-one reductase)

The same reaction in each source database:
- ModelSEED rxn25670 (RXN-9565.c): NADPH + H+ + (2E)-2-butylidene-4-hydroxy-5-methyl-3(2H)-furanone = NADP + 2-butyl-4-hydroxy-5-methyl-3(2H)-furanone
